Pathway figure: Modeled miRNA mediated pathways in the pathogenesis of lung fibrosis
Paper: Comprehensive microRNA analysis in bleomycin-induced pulmonary fibrosis identifies multiple sites of molecular regulation. Ting Xie, et al. Physiol Genomics. 2011 May;43(9):479-487. PMC3110895, F4
Text mining of the figure suggests these Homo sapiens genes: TNF, FAS, APC, BAX

Caption: Modeled miRNA mediated pathways in the pathogenesis of lung fibrosis. A: the mode of miRNAs that regulate apoptosis by modulating the apoptosis-signaling pathway is shown. B: an overview of miRNAs regulating the Wnt signaling pathway. C: miRNAs regulate the inflammation by mediating the Toll-like receptor pathway. D: miRNAs regulate the fibroblast activation and collagen deposition by modulating the TGF-β signaling pathway. Downregulated miRNAs are denoted in blue and upregulated in red.
